protopine 6-monooxygenase
Rhea reaction RHEA:22644

Enzyme classification: EC 1.14.14.98, protopine 6-monooxygenase
Equation: protopine + reduced [NADPH--hemoprotein reductase] + O2 = 6-hydroxyprotopine + oxidized [NADPH--hemoprotein reductase] + H2O + H(+)
Participants:
- protopine: CHEBI:16415; formula C20H19NO5, charge 0; SMILES CN1CCc2cc3c(cc2C(=O)Cc2ccc4c(c2C1)OCO4)OCO3
- reduced [NADPH--hemoprotein reductase]: GENERIC:11964; reactive part FMNH2 (CHEBI:57618)
- O2 [dioxygen]: CHEBI:15379; formula O2, charge 0; SMILES O=O
- 6-hydroxyprotopine: CHEBI:17104; formula C20H19NO6, charge 0; SMILES CN1Cc2c(ccc3c2OCO3)CC(=O)c2cc3c(cc2CC1O)OCO3
- oxidized [NADPH--hemoprotein reductase]: GENERIC:11965; reactive part FMN (CHEBI:58210)
- H2O [water]: CHEBI:15377; formula H2O, charge 0; SMILES O
- H(+) [hydron]: CHEBI:15378; formula H, charge 1; SMILES [H+]
Reaction SMILES (left to right): CN1CCC2=C(/C=C3/OCO\C3=C/2)C(=O)CC2=C(C1)C1=C(C=C2)OCO1.CC1=C(C)C=C2C(=C1)NC1=C(NC(=O)NC1=O)N2C[C@H](O)[C@H](O)[C@H](O)COP(=O)([O-])[O-].O=O>>CN1CC2=C(C=CC3=C2OCO3)CC(=O)C2=C(/C=C3\OCO/C3=C/2)CC1O.CC1=C(C)C=C2C(=C1)/N=C1/C(=O)[N-]C(=O)N=C1N2C[C@H](O)[C@H](O)[C@H](O)COP(=O)([O-])[O-].[H]O[H].[H+]
Status: approved, chemically balanced.
Gene Ontology function: GO:0047087 protopine 6-monooxygenase activity
Cross-references: MetaCyc 1.14.13.55-RXN; KEGG R04699
Comment: Published in: Tanahashi, T. and Zenk, M.H. Elicitor induction and characterization of microsomal protopine-6-hydroxylase, the central enzyme in benzophenanthridine alkaloid biosynthesis. Phytochemistry 29 (1990) 1113–1122.

Enzymes curated in Swiss-Prot (2 proteins, 2 organisms):
- Eschscholzia californica (California poppy): CYP82N2v2, Protopine 6-monooxygenase (F2Z9C1; experimental; PMID:22421633)
- Papaver somniferum (Opium poppy): CYP82N3, Protopine 6-monooxygenase (L7X0L7; by similarity)

Literature: PMID:22421633
